Angiotensin-Converting Enzyme Inhibitors
Homo sapiens, Comparative Toxicogenomics Database, MeSH D000806

Angiotensin-Converting Enzyme Inhibitors results in increased expression of mRNA:
- ACE2, SLC15A1, SLC36A1, SLC6A19 (PMID 25534429)

Angiotensin-Converting Enzyme Inhibitors results in decreased expression of protein:
- F11, F12 (PMID 6383834)
- EPO (PMID 2474097)
- NPPA (PMID 1647690)

Angiotensin-Converting Enzyme Inhibitors results in increased expression of protein:
- AGT, REN (PMID 1668233)
- KNG1 (PMID 8009499)

Angiotensin-Converting Enzyme Inhibitors affects the expression of mRNA:
- HLA-DRB1, HLA-G, MR1 (PMID 25811541)

Angiotensin-Converting Enzyme Inhibitors affects the expression of protein:
- AGT (PMID 7000102)

Angiotensin-Converting Enzyme Inhibitors affects the expression of protein alternative form:
- AGT (PMID 6105291)

Angiotensin-Converting Enzyme Inhibitors results in decreased expression of protein modified form:
- AGT (PMID 2474097)

Angiotensin-Converting Enzyme Inhibitors results in increased expression of protein alternative form:
- AGT (PMID 6388325)

Angiotensin-Converting Enzyme Inhibitors results in decreased secretion of protein:
- EDN1 (PMID 19079593)

Angiotensin-Converting Enzyme Inhibitors results in increased activity of protein:
- REN (PMID 1647690)

Interactions in context:
- ABCC4 protein results in increased transport of Angiotensin-Converting Enzyme Inhibitors (PMID 17939016)
- [Adrenergic beta-Antagonists co-treated with Angiotensin-Converting Enzyme Inhibitors] results in decreased expression of MMP2 protein (PMID 21697605)
- [Adrenergic beta-Antagonists co-treated with Angiotensin-Converting Enzyme Inhibitors] results in decreased expression of MMP9 protein (PMID 21697605)
- [Adrenergic beta-Antagonists co-treated with Angiotensin-Converting Enzyme Inhibitors] results in decreased expression of NPPB protein (PMID 21697605)
- Angiotensin-Converting Enzyme Inhibitors promotes the reaction [Nifedipine results in increased activity of REN protein] (PMID 3326920)
- Angiotensin-Converting Enzyme Inhibitors results in increased expression of and affects the activity of REN protein (PMID 7000102)
- Angiotensin-Converting Enzyme Inhibitors results in increased expression of and results in increased activity of REN protein (PMID 6105291)
- Nifedipine promotes the reaction [Angiotensin-Converting Enzyme Inhibitors results in increased activity of REN protein] (PMID 3326920)
- XPNPEP2 gene SNP affects the susceptibility to Angiotensin-Converting Enzyme Inhibitors (PMID 16175507)

Effects on cell and tissue processes:
- Angiotensin-Converting Enzyme Inhibitors inhibits the reaction [desethylamiodarone results in increased apoptotic process], in Lung, Cell Line, Tumor (PMID 10781436)
- Angiotensin-Converting Enzyme Inhibitors inhibits the reaction [FAS results in increased apoptotic process], in T-Lymphocytes (PMID 10971519)
- Angiotensin-Converting Enzyme Inhibitors inhibits the reaction [FAS results in increased apoptotic process], in Lung, Epithelial Cells (PMID 10971519)
- Angiotensin-Converting Enzyme Inhibitors results in decreased apoptotic process, in Lung, Epithelial Cells (PMID 9815121)
- Angiotensin-Converting Enzyme Inhibitors results in increased positive regulation of urine volume, in Cardiovascular System (PMID 3331474)
- AGT protein inhibits the reaction [Angiotensin-Converting Enzyme Inhibitors results in decreased regulation of blood pressure], in Cardiovascular System (PMID 2992561)
- Angiotensin-Converting Enzyme Inhibitors promotes the reaction [Nifedipine results in decreased regulation of blood pressure], in Cardiovascular System (PMID 3326920)
- [Angiotensin-Converting Enzyme Inhibitors promotes the reaction [Nifedipine results in decreased regulation of blood pressure]] which results in decreased abundance of Aldosterone, in Cardiovascular System (PMID 3326920)
- Angiotensin-Converting Enzyme Inhibitors results in decreased regulation of blood pressure, in Blood Vessels (PMID 18843604, 2487544, 2996820)
- Angiotensin-Converting Enzyme Inhibitors results in decreased regulation of blood pressure, in Cardiovascular System (PMID 1668233, 1818790, 2289738)
- Angiotensin-Converting Enzyme Inhibitors results in decreased regulation of blood pressure, in Forearm, Cardiovascular System (PMID 1639458)
- [Angiotensin-Converting Enzyme Inhibitors results in decreased regulation of blood pressure] which affects the expression of AGT protein, in Cardiovascular System (PMID 7000102)
- [Angiotensin-Converting Enzyme Inhibitors results in decreased regulation of blood pressure] which results in decreased abundance of Aldosterone, in Cardiovascular System (PMID 3326920, 7000102)
- [Angiotensin-Converting Enzyme Inhibitors results in decreased regulation of blood pressure] which results in increased expression of and affects the activity of REN protein, in Cardiovascular System (PMID 7000102)
- [Dinoprostone co-treated with Angiotensin-Converting Enzyme Inhibitors] results in decreased regulation of blood pressure, in Cardiovascular System (PMID 3331474)
- [Diuretics co-treated with Angiotensin-Converting Enzyme Inhibitors] results in decreased regulation of blood pressure, in Blood Vessels (PMID 2580183)
- [Furosemide co-treated with Angiotensin-Converting Enzyme Inhibitors] results in decreased regulation of blood pressure, in Cardiovascular System (PMID 6089308)
- Naloxone inhibits the reaction [Angiotensin-Converting Enzyme Inhibitors results in decreased regulation of blood pressure], in Blood Vessels (PMID 2996820)
- Naloxone promotes the reaction [Angiotensin-Converting Enzyme Inhibitors results in decreased regulation of blood pressure], in Blood Vessels (PMID 2487544)
- Nifedipine promotes the reaction [Angiotensin-Converting Enzyme Inhibitors results in decreased regulation of blood pressure], in Cardiovascular System (PMID 3326920)
- [Nifedipine promotes the reaction [Angiotensin-Converting Enzyme Inhibitors results in decreased regulation of blood pressure]] which results in decreased abundance of Aldosterone, in Cardiovascular System (PMID 3326920)
- [Nitrendipine co-treated with Angiotensin-Converting Enzyme Inhibitors] results in decreased regulation of blood pressure, in Blood Vessels (PMID 2580183)
- [Verapamil co-treated with Angiotensin-Converting Enzyme Inhibitors] results in decreased regulation of blood pressure, in Blood Vessels (PMID 2580183)
- [Naloxone co-treated with Angiotensin-Converting Enzyme Inhibitors] results in increased regulation of heart rate, in Heart (PMID 2996820)
- AGT protein inhibits the reaction [Angiotensin-Converting Enzyme Inhibitors promotes the reaction [Furosemide results in increased renal sodium excretion]], in Kidney (PMID 1633064)
- Angiotensin-Converting Enzyme Inhibitors promotes the reaction [Furosemide results in increased renal sodium excretion], in Kidney (PMID 1633064)
- Angiotensin-Converting Enzyme Inhibitors results in increased renal sodium excretion, in Kidney (PMID 1633064)
- Angiotensin-Converting Enzyme Inhibitors results in increased renal sodium excretion, in Cardiovascular System (PMID 3331474)
- Dinoprostone promotes the reaction [Angiotensin-Converting Enzyme Inhibitors results in increased renal sodium excretion], in Cardiovascular System (PMID 3331474)
- Angiotensin-Converting Enzyme Inhibitors results in decreased response to oxidative stress, in Human Umbilical Vein Endothelial Cells (PMID 19079593)
- Angiotensin-Converting Enzyme Inhibitors results in decreased vasoconstriction, in Coronary Vessels (PMID 1591820)
- Angiotensin-Converting Enzyme Inhibitors inhibits the reaction [Acetylcholine results in increased vasodilation], in Forearm, Cardiovascular System (PMID 1639458)
- Angiotensin-Converting Enzyme Inhibitors results in increased vasodilation, in Cardiovascular System (PMID 11738299, 12004934)
- Aspirin inhibits the reaction [Angiotensin-Converting Enzyme Inhibitors results in increased vasodilation], in Cardiovascular System (PMID 11738299)
- Carvedilol promotes the reaction [Angiotensin-Converting Enzyme Inhibitors results in increased vasodilation], in Cardiovascular System (PMID 12004934)
